hsa-miR-518b
Homo sapiens, miRTarBase

Content: experimentally tested microRNA to target interactions; genes are those of the organism named

Repressed targets with strong evidence (2):
- FOXN1 (forkhead box N1): Flow, Luciferase reporter assay, qRT-PCR, Western blot (site gcaacugagagcugagcgcuuug, gcaacugc=agagcugaucguuuag); PMID 24383669
- RAP1B (RAP1B, member of RAS oncogene family): Luciferase reporter assay (site UAUUGUACAAAAUAAGCGCUUUG, UAUUGUACAAAAUAACGCCUUUG); PMID 22958893

Weak evidence from HITS-CLIP, PMID 23313552 (1):
PGM2L1

Weak evidence from HITS-CLIP, PMID 27418678 (2):
- SCN1A (sodium voltage-gated channel alpha subunit 1)
- ZC3H12D (zinc finger CCCH-type containing 12D)

Weak evidence from PAR-CLIP, PMID 20371350 (2):
HOXC8, ZNF281

Weak evidence from PAR-CLIP, PMID 21572407 (2):
- ARIH1 (ariadne RBR E3 ubiquitin protein ligase 1)
- RPS6KA3 (ribosomal protein S6 kinase A3)

Weak evidence from PAR-CLIP, PMID 22012620 (1):
- STK4 (serine/threonine kinase 4)

Weak evidence from PAR-CLIP, PMID 23446348 (2):
TYRO3, RBM8A

Weak evidence from PAR-CLIP, PMID 23592263 (1):
ACVR1B

Weak evidence from PAR-CLIP, PMID 24398324 (1):
- AOPEP (aminopeptidase O (putative))
